Target: TMEM174
Organism: Homo sapiens
Identifier: Q8WUU8
Protein name: Transmembrane protein 174

Regulation collected from pathway and interaction resources:
FOXP3 (Forkhead box protein P3) regulates transcription of TMEM174 [HTRIdb; PMID 20554955]
Binding partners, no direction known: CMTM7 [HuRI, IntAct; PMID 32296183]; SGTA [HuRI, IntAct; PMID 25416956, 32296183]

Intercellular roles and location: intracellular, plasma membrane, transmembrane